Curated chemical-gene interactions, Comparative Toxicogenomics Database
Organism: Homo sapiens

The compound results in decreased expression of protein:
- CDK2, CDK4, MERTK, PIM1 (PMID 23872419)

The compound results in increased expression of protein:
- ERN1, HSPA5 (PMID 23872419)

The compound results in decreased phosphorylation of protein:
- MTOR, RB1 (PMID 23872419)

The compound affects the phosphorylation of protein:
- AKT1 (PMID 23872419)

The compound results in increased expression of protein modified form:
- MAP1LC3B (PMID 23872419)

The compound results in increased phosphorylation of protein:
- MAPK9 (PMID 23872419)

Effects on cell and tissue processes:
- the compound results in increased autophagosome assembly, in Pancreas, Cell Line, Tumor (PMID 23872419)
- the compound results in increased autophagy, in Pancreas, Cell Line, Tumor (PMID 23872419)
- the compound results in decreased cell population proliferation, in Pancreas, Cell Line, Tumor (PMID 23872419)
- the compound results in decreased cellular metabolic process, in Pancreas, Cell Line, Tumor (PMID 23872419)
- Chloroquine inhibits the reaction [the compound results in decreased cellular metabolic process], in Pancreas, Cell Line, Tumor (PMID 23872419)
- the compound affects endoplasmic reticulum organization, in Pancreas, Cell Line, Tumor (PMID 23872419)
- [the compound results in increased negative regulation of mitotic cell cycle] which results in increased G0 to G1 transition, in Pancreas, Cell Line, Tumor (PMID 23872419)
- [the compound results in increased negative regulation of mitotic cell cycle] which results in decreased mitotic S phase, in Pancreas, Cell Line, Tumor (PMID 23872419)
- the compound results in increased negative regulation of mitotic cell cycle, in Pancreas, Cell Line, Tumor (PMID 23872419)

Compound: calix(6)arene (MeSH C476540)
